# rno-miR-1-3p

Organism: Homo sapiens
Source: miRTarBase
Content: experimentally tested microRNA to target interactions; genes are those of the organism named

Repressed targets with strong evidence (1):
- ASPH (aspartate beta-hydroxylase): Luciferase reporter assay; PMID 23723006
